Pathway: LPS lipid A biosynthesis
Organism: Saccharophagus degradans (strain 2-40 / ATCC 43961 / DSM 17024)

Class: Bacterial outer membrane biogenesis

Member: Bifunctional protein GlmU, gene glmU (Sde_3959), UniProt Q21DL5, EC 2.7.7.23, 2.3.1.157
  alpha-D-glucosamine 1-phosphate + acetyl-CoA = N-acetyl-alpha-D-glucosamine 1-phosphate + CoA + H(+) [RHEA:13725]
  N-acetyl-alpha-D-glucosamine 1-phosphate + UTP + H(+) = UDP-N-acetyl-alpha-D-glucosamine + diphosphate [RHEA:13509]
  Cofactors: Mg(2+)
  Location: Cytoplasm
  Evidence for the pathway: by sequence model
Member: Lipid-A-disaccharide synthase, gene lpxB (Sde_2584), UniProt Q21HI5, EC 2.4.1.182
  a lipid X + a UDP-2-N,3-O-bis[(3R)-3-hydroxyacyl]-alpha-D-glucosamine = a lipid A disaccharide + UDP + H(+) [RHEA:67828]
  Function: Condensation of UDP-2,3-diacylglucosamine and 2,3-diacylglucosamine-1-phosphate to form lipid A disaccharide, a precursor of lipid A, a phosphorylated glycolipid that anchors the lipopolysaccharide to the outer membrane of the cell.
  Evidence for the pathway: by sequence model
Member: UDP-3-O-acylglucosamine N-acyltransferase, gene lpxD (Sde_2587), UniProt Q21HI2, EC 2.3.1.191
  a UDP-3-O-[(3R)-3-hydroxyacyl]-alpha-D-glucosamine + a (3R)-hydroxyacyl-[ACP] = a UDP-2-N,3-O-bis[(3R)-3-hydroxyacyl]-alpha-D-glucosamine + holo-[ACP] + H(+) [RHEA:53836]
  Function: Catalyzes the N-acylation of UDP-3-O-acylglucosamine using 3-hydroxyacyl-ACP as the acyl donor. Is involved in the biosynthesis of lipid A, a phosphorylated glycolipid that anchors the lipopolysaccharide to the outer membrane of the cell.
  Evidence for the pathway: by sequence model
